Category: CP
Organism: Homo sapiens
Source: Phosphatome, fold

Members (7):
1. BPNT1, BPNT2, FBP1, FBP2, IMPA1, IMPA2, INPP1